EC 1.7.3.3: factor-independent urate hydroxylase (BRENDA) (part 1 of 5)
Synonyms: AaUO, AgUOX, ELITEK, Fasturtec, N-35, Nodule specific uricase, Nodulin 35, Nodulin 35 homolog, Non-symbiotic uricase, oxidase, urate, Rasburicase, Uaz, Uox, Urate oxidase, urate oxidoreductase, uric acid oxidase, uricase, uricase II, Uricoenzyme, Uricozyme
BRENDA pathways: allantoin degradation
KEGG pathways: Caffeine metabolism; Microbial metabolism in diverse environments; Purine metabolism
MetaCyc pathways: urate conversion to allantoin I

Theimer, R.R.; Beevers, H. Uricase and allantoinase in glyoxysomes (1971), Plant Physiol., 47, 246-251.
Organisms: Arachis hypogaea, Carthamus tinctorius, Helianthus sp., Pinus monophylla, Ricinus communis, Yucca brevifolia, Zea mays
Protein: maize [Zea mays]
Natural substrates and products: urate + O2 + H2O -> 5-hydroxyisourate + H2O2 [Zea mays, Arachis hypogaea, Ricinus communis, Helianthus sp., Carthamus tinctorius, Yucca brevifolia, Pinus monophylla]
Inhibitors (-): adenine (not) [Ricinus communis]; hypoxanthine (weak) [Ricinus communis]; Urate (substrate inhibition: above 0.120 mM) [Ricinus communis]; xanthine [Ricinus communis]
Localisation: glyoxysome [Zea mays, Arachis hypogaea, Ricinus communis, Helianthus sp., Carthamus tinctorius, Yucca brevifolia]
Source tissue: cotyledon [Arachis hypogaea, Helianthus sp., Carthamus tinctorius]; endosperm [Ricinus communis]; megagametophyte [Pinus monophylla]; perisperm [Yucca brevifolia]; scutellum [Zea mays]; seedling (fat-degrading tissues) [Zea mays, Arachis hypogaea, Ricinus communis, Helianthus sp., Carthamus tinctorius, Yucca brevifolia, Pinus monophylla]
pH optimum: 8.9 [Ricinus communis]
Oxidation stability: sensitive to O2 [Ricinus communis]

Yeldandi, A.V.; Wang, X.; Alvares, K.; Kumar, S.; Sambasiva Rao, M.; Reddy, J.K. Human urate oxidase gene: cloning and partial sequence analysis reveal a stop codon within the fifth exon (1990), Biochem. Biophys. Res. Commun., 171, 641-646.
Organisms: Homo sapiens
Natural substrates and products: urate + O2 + H2O -> 5-hydroxyisourate + H2O2
Cloning: expression in NM 538

Motojima, K.; Goto, S. Cloning of rabbit uricase cDNA reveals a conserved carboxy-terminal tripeptide in three species (1989), Biochim. Biophys. Acta, 1008, 116-118.
Organisms: Oryctolagus cuniculus
Natural substrates and products: urate + O2 + H2O -> 5-hydroxyisourate + H2O2
Source tissue: liver

Adamek, V.; Kralova, B.; Suchova, M.; Valentova, O.; Demnerova, K. Purification of microbial uricase (1989), J. Chromatogr., 497, 268-275.
Organisms: Cyberlindnera jadinii
Natural substrates and products: urate + O2 + H2O -> 5-hydroxyisourate + H2O2
Localisation: cell associated
Molecular weight: 102000 Da (polyacrylamide disc electrophoresis)
pH optimum: 8.5
Temperature optimum: 30 °C
pH stability: 8-11 (4°C, 60 days, 35% loss of activity)

Motojima, K.; Kanaya, S.; Goto, S. Cloning and sequence analysis of cDNA for rat liver uricase (1988), J. Biol. Chem., 263, 16677-16681.
Organisms: Rattus norvegicus
Natural substrates and products: urate + O2 + H2O -> 5-hydroxyisourate + H2O2
Source tissue: liver
Molecular weight: 33270 Da (determination of nucleotide sequence of cDNA and calculation of corresponding amino acid sequence)

Lee, C.C.; Wu, X.; Gibbs, R.A.; Cook, R.G.; Muzny, D.M.; Caskey, C.T. Generation of cDNA probes directed by amino acid sequence: cloning of urate oxidase (1988), Science, 239, 1288-1291.
Organisms: Sus scrofa
Natural substrates and products: urate + O2 + H2O -> 5-hydroxyisourate + H2O2
Cloning: expression in pPUO1

Sanchez, F.; Campos, F.; Padilla, J.; Bonneville, J.M.; Enriquez, C.; Caput, D. Purification, cDNA cloning, and developmental expression of the nodule-specific uricase from Phaseolus vulgaris L. (1987), Plant Physiol., 84, 1143-1147.
Organisms: Phaseolus vulgaris
Natural substrates and products: urate + O2 + H2O -> 5-hydroxyisourate + H2O2
Localisation: soluble
Source tissue: seed
Subunits: x * 34000, SDS-PAGE
Molecular weight: 34000 Da (SDS-PAGE)
Cloning: expression in Escherichia coli MC1061
Names used: uricase II

Kral, L.G.; Johnson, D.H.; Burnett, J.B.; Friedman, T.B. Cloning a cDNA for Drosophila melanogaster urate oxidase (1986), Gene, 45, 131-137.
Organisms: Drosophila melanogaster
Natural substrates and products: urate + O2 + H2O -> 5-hydroxyisourate + H2O2
Source tissue: larva; malpighian tubule
Cloning: expression in Escherichia coli RR1

Demnerova, K.; Kralova, B.; Lehejckova, R.; Adamek, V. Production of uricase by different strains of Streptomyces (1986), Biotechnol. Lett., 8, 577-578.
Organisms: Kitasatospora aureofaciens
Natural substrates and products: urate + O2 + H2O -> 5-hydroxyisourate + H2O2

Van den Bosch, K.A.; Newcomb, E.H. Immunogold localization of nodule-specific uricase in developing soybean root nodules (1986), Planta, 167, 425-436.
Organisms: Glycine max
Protein: inoculated with Bradyrhizobium japonicum
Natural substrates and products: urate + O2 + H2O -> 5-hydroxyisourate + H2O2
Localisation: peroxisome (limited to large peroxisomes in uninfected cells of root nodules of Glycine max inoculated with Bradyrhizobium japonicum)

Kralova, B.; Lehejckova, R.; Demnerova, K.; Dobransky, T. Extraction of uricase from Candida utilis (1986), Biotechnol. Lett., 8, 99-102.
Organisms: Cyberlindnera jadinii
Natural substrates and products: urate + O2 + H2O -> 5-hydroxyisourate + H2O2
Inhibitors (-): aspartic acid (slight)

Salas, J.A.; Johnstone, K.; Ellar, D.J. Role of uricase in the triggering of germination of Bacillus fastidiosus spores (1985), Biochem. J., 229, 241-249.
Organisms: Metabacillus fastidiosus
Natural substrates and products: urate + O2 + H2O -> 5-hydroxyisourate + H2O2
Inhibitors (-): 5-Azaorotate; CN-; Cu2+; diethyldithiocarbamic acid; Na2S2O4; NaN3; NH2OH
Localisation: cell associated
Source tissue: spore

Lucas, K.; Boland, M.J.; Schubert, K.R. Uricase from soybean root nodules: purification, properties, and comparison with the enzyme from cowpea (1983), Arch. Biochem. Biophys., 226, 190-197.
Organisms: Glycine max
Natural substrates and products: urate + O2 + H2O -> 5-hydroxyisourate + H2O2
Inhibitors (-): adenine (weak); allantoin (weak); glutamine (weak); NH4+ (weak)
KM: 0.01 mM for uric acid; 0.031 mM for O2
Specific activity: 6.85 µmol/min/mg
Source tissue: seed
Subunits: dimer (at pH 8.8 the enzyme associates to form a dimer of about 68000); monomer (native enzyme at pH 7.5 is a monomer with MW 32000-35000)
Molecular weight: 32000-35000 Da (SDS-PAGE, gel filtration); 68000 Da (gel filtration)
pH optimum: 9.5
pH range: 8-10.2 (pH 8.0: about 35% of activity maximum, pH 10.2: about 55% of activity maximum)

Nishimura, H.; Yoshida, K.; Yokota, Y.; Matsushima, A.; Inada, Y. Physicochemical properties and states of sulfhydryl groups of uricase from Candida utilis (1982), J. Biochem., 91, 41-48.
Organisms: Cyberlindnera jadinii
Natural substrates and products: urate + O2 + H2O -> 5-hydroxyisourate + H2O2
Metals and ions: copper (neither copper nor iron detected); Iron (neither copper nor iron detected)
Inhibitors (-): 5,5'-dithiobis(2-nitrobenzoate); Cu2+; Hg2+; o-Iodosobenzoate; p-chloromercuribenzoate
KM: 0.01 mM for uric acid
Subunits: tetramer (alpha4, 4 * 30000, SDS-PAGE)
Molecular weight: 30000 Da (alpha4, 4 * 30000, SDS-PAGE); 120000 Da (gel filtration, equilibrium sedimentation)
Stability: dithiothreitol prevents polymerization and stabilizes throughout purification

Chen, R.H.L.; Abuchowski, A.; Van Es, T.; Palczuk, N.C.; Davis, F.F. Properties of two urate oxidases modified by the covalent attachment of poly(ethylene glycol) (1981), Biochim. Biophys. Acta, 660, 293-298.
Organisms: Cyberlindnera jadinii, Sus scrofa
Natural substrates and products: urate + O2 + H2O -> 5-hydroxyisourate + H2O2 [Cyberlindnera jadinii, Sus scrofa]
Source tissue: liver [Sus scrofa]

Ohe, T.; Watanabe, Y. Purification and properties of urate oxidase from Streptomyces cyanogenus (1981), J. Biochem., 89, 1769-1776.
Organisms: Streptomyces cyanogenus
Natural substrates and products: urate + O2 + H2O -> 5-hydroxyisourate + H2O2
Metals and ions: copper (enzyme contains 0.15 mol of copper); Iron (enzyme contains less than 0.05 mol of iron)
Inhibitors (-): 2-Hydroxypurine; CN-; iodoacetate (low effect); p-chloromercuribenzoate (slight effect); Urate (not); xanthine
KM: 0.099 mM for uric acid
Specific activity: 12.3 µmol/min/mg
Localisation: cell associated
Subunits: trimer (alpha3, 3 * 32000, SDS-PAGE)
Molecular weight: 32000 Da (alpha3, 3 * 32000, SDS-PAGE); 109000 Da (gel filtration)
pH optimum: 8-8.5 (borate and phosphate buffer); 9.5 (glycine buffer)
Temperature optimum: 35 °C
pH stability: 6-11 (35°C, 1 h, stable)
Thermal stability: 50 °C (pH 7.8, 10 min, stable below); 60 °C (pH 7.8, 10 min, 50% loss of activity)
Storage: 4°C, 20 mM phosphate buffer, pH 7.8, for at least 1 month

Rainbird, R.M.; Atkins, C.A. Purification and some properties of urate oxidase from nitrogen-fixing nodules of cowpea (1981), Biochim. Biophys. Acta, 659, 132-140.
Organisms: Vigna unguiculata
Natural substrates and products: urate + O2 + H2O -> 5-hydroxyisourate + H2O2
Metals and ions: Iron (Fe3+: stimulation)
Inhibitors (-): 2,2'-dipyridyl; adenine; Allantoic acid (weak); allantoin; CN-; Co2+; Cu2+; EDTA; glutamine; glyoxylic acid (weak); guanine; hypoxanthine (weak); inosine 5'-monophosphate; Mg2+ (slight); Mn2+; NH4+; o-phenanthroline; Salicylhydroxamic acid; Urea (weak); xanthine
KM: 0.018 mM for uric acid; 0.029 mM for O2
Specific activity: 5.6 µmol/min/mg
Subunits: dimer (at pH 8.8 the enzyme associates to form a dimer of about 10000); monomer (native enzyme at pH 7.5 is a monomer with MW 50000)
Molecular weight: 50000 Da (gel filtration); 100000 Da (gel filtration)
pH optimum: 9-10
Thermal stability: 18-20 °C (2 days, 70% loss of activity)
Stability: frozen enzyme retains complete activity
Storage: 4°C, 7 days, 40% loss of activity

Machida, Y.; Nakanishi, T. Purification and properties of uricase from Enterobacter cloacae (1980), Agric. Biol. Chem., 44, 2811-2815.
Organisms: Enterobacter cloacae
Natural substrates and products: urate + O2 + H2O -> 5-hydroxyisourate + H2O2
Inhibitors (-): Ag+; CN-; Co2+; Cu2+; N-ethylmaleimide; p-chloromercuribenzoate
KM: 1.5 mM for uric acid
Specific activity: 6.6 µmol/min/mg
Localisation: cell associated
Molecular weight: 105000 Da (gel filtration)
pH optimum: 9.5
pH range: 7-11 (pH 7: about 50% of activity maximum, pH 11: about 40% of activity maximum)
Temperature optimum: 40 °C
Temperature range: 20-50 °C (20°C: about 60% of activity maximum); 20-50 °C (50°C: about 50% of activity maximum)
pH stability: 6 (45°C, 30 min, 40% loss of activity); 8-9 (45°C, 30 min, stable); 10 (45°C, 30 min, 30% loss of activity)
Thermal stability: 40 °C (30 min, stable below); 60 °C (30 min, about 40% loss of activity)

Conley, T.G.; Priest, D.G. Non-classical inhibition of uricase by cyanide (1980), Biochem. J., 187, 733-738.
Organisms: Aspergillus flavus
Natural substrates and products: urate + O2 + H2O -> 5-hydroxyisourate + H2O2
Inhibitors (-): CN-; hydroxylamine; Periodate

Wang, L.W.C.; Marzluf, G.A. Purification and characterization of uricase, a nitrogen-regulated enzyme, from Neurospora crassa (1980), Arch. Biochem. Biophys., 201, 185-193.
Organisms: Neurospora crassa
Natural substrates and products: urate + O2 + H2O -> 5-hydroxyisourate + H2O2
Inhibitors (-): 5-Azaorotate; CN-; EDTA; o-phenanthroline; Thiourea (slight)
KM: 0.042 mM for uric acid
Localisation: cell associated
Subunits: tetramer (alpha4, 4 * 33000, SDS-PAGE)
Molecular weight: 33000 Da (alpha4, 4 * 33000, SDS-PAGE); 115000-123000 Da (PAGE, gel filtration)

Bongaerts, G.P.A.; Vogels, G.D. Mechanism of uricase action (1979), Biochim. Biophys. Acta, 567, 295-308.
Organisms: Metabacillus fastidiosus
Natural substrates and products: urate + O2 + H2O -> 5-hydroxyisourate + H2O2

Bongaerts, G.P.A.; Uitzetter, J.; Brouns, R.; Vogels, G.D. Uricase of Bacillus fastidiosus. Properties and regulation of synthesis (1978), Biochim. Biophys. Acta, 527, 348-358.
Organisms: Metabacillus fastidiosus
Natural substrates and products: urate + O2 + H2O -> 5-hydroxyisourate + H2O2
Cofactors: no cofactors
Metals and ions: copper (copper : uricase ratio is 1 : 7); Iron (iron : uricase ratio is 1 : 50)
Inhibitors (-): 1,3,7-Trimethylxanthine (i.e. caffeine, slight); 3,7-Dimethylxanthine (i.e. theobromine, slight); 3-Methyluric acid; 5-Azaorotate; 7-Methyluric acid; 8-Azaxanthine; 9-methyluric acid; Cd2+; CN-; Co2+; Cr3+; Cu2+; Fe2+; Hg2+ (1 mM: not); hypoxanthine; Mg2+ (1 mM: not); Mn2+; Ni2+; Pb2+; xanthine; Zn2+
Localisation: cell associated; intracellular
Subunits: heterotetramer (alpha2beta2, 2 * 36000 + 2 * 39000, SDS-PAGE)
Molecular weight: 36000 Da (alpha2beta2, 2 * 36000 + 2 * 39000, SDS-PAGE); 39000 Da (alpha2beta2, 2 * 36000 + 2 * 39000, SDS-PAGE); 145000-150000 Da (gel filtration)
pH optimum: 9.5
pH range: 8.5-10.5 (50% of activity maximum at pH 8.5 and pH 10.5)
Temperature optimum: 30-35 °C
Thermal stability: 50 °C (10 min, stable); 60 °C (10 min, 55% loss of activity)
Storage: 0-4°C, crystals in (NH4)2SO4 solution, 3 months, stable

Mahler, J.L. A new bacterial uricase for uric acid determination (1970), Anal. Biochem., 38, 65-84.
Organisms: Metabacillus fastidiosus
Natural substrates and products: urate + O2 + H2O -> 5-hydroxyisourate + H2O2
Localisation: extracellular (soluble)

Watanabe, T.; Suga, T. A simple purification method for rat liver urate oxidase (1978), Anal. Biochem., 89, 343-347.
Organisms: Rattus norvegicus
Natural substrates and products: urate + O2 + H2O -> 5-hydroxyisourate + H2O2
Source tissue: liver
Subunits: x * 33000, SDS-PAGE
Molecular weight: 33000 Da (x * 33000, SDS-PAGE)

Johnson, D.B.; Coughlan, M.P. Studies on the stability of immobilized xanthine oxidase and urate oxidase (1978), Biotechnol. Bioeng., 20, 1085-1095.
Organisms: Sus scrofa
Natural substrates and products: urate + O2 + H2O -> 5-hydroxyisourate + H2O2
Stability: stability of immobilized enzyme depends on the time of stirring during immobilization and on the quantity of enzyme used

Antonenkov, V.D.; Pachenko, L.F. Organization of urate oxidase in peroxisomal nucleoids (1978), FEBS Lett., 88, 151-154.
Organisms: Rattus norvegicus
Natural substrates and products: urate + O2 + H2O -> 5-hydroxyisourate + H2O2
Specific activity: 2.55 µmol/min/mg
Localisation: peroxisome
Subunits: hexamer (alpha6, 6 * 37000, SDS-PAGE)
Molecular weight: 37000 Da (alpha6, 6 * 37000, SDS-PAGE); 230000 Da (gel filtration)

Tanaka, A.; Yamamura, M.; Kawamoto, S.; Fukui, S. Production of uricase by Candida tropicalis using n-alkane as a substrate (1977), Appl. Environ. Microbiol., 34, 342-346.
Organisms: Candida tropicalis
Natural substrates and products: urate + O2 + H2O -> 5-hydroxyisourate + H2O2
Localisation: microbody

Hinberg, I.; O'Driscoll, K.F. Preparation and kinetic properties of gel entrapped urate oxidase (1975), Biotechnol. Bioeng., 17, 1435-1441.
Organisms: Sus scrofa
Natural substrates and products: urate + O2 + H2O -> 5-hydroxyisourate + H2O2
Source tissue: liver
pH optimum: 8.6 (free enzyme); 9.5 (immobilized enzyme)
pH range: 7.4-9.6 (50% of activity maximum at pH 7.4 and pH 9.6, free enzyme); 8-11 (50% of activity maximum at pH 8 and pH 11, immobilized enzyme)
pH stability: 6.5-10.5 (22°C, 30 min, immobilized enzyme, stable); 12 (22°C, 30 min, 55% loss of activity)

Sedor, F.A.; Sander, E.G. Inhibition of uricase by substituted pyrimidines (1977), Biochem. Biophys. Res. Commun., 75, 406-413.
Organisms: Sus scrofa
Natural substrates and products: urate + O2 + H2O -> 5-hydroxyisourate + H2O2
Source tissue: liver

Johnson, D.B.; Coughlan, M.P. Characterization of immobilized urate oxidase (1974), Biochem. Soc. Trans., 2, 1362-1363.
Organisms: Sus scrofa
Natural substrates and products: urate + O2 + H2O -> 5-hydroxyisourate + H2O2
Source tissue: liver

Pitts, O.M.; Priest, D.G.; Fish, W.W. Uricase, subunit composition and resistance to denaturants (1974), Biochemistry, 13, 888-892.
Organisms: Sus scrofa
Natural substrates and products: urate + O2 + H2O -> 5-hydroxyisourate + H2O2
Metals and ions: copper (copper : uricase ratio is 1 : 1)
Source tissue: liver
Subunits: tetramer (alpha4, 4 * 32000, SDS-PAGE)
Molecular weight: 32000 Da (alpha4, 4 * 32000, SDS-PAGE); 125000 Da (short-column meniscus depletion sedimentation equilibrium)
Stability: unusually resistant to guanidinium chloride; unusually resistant to SDS

Truscoe, R. Effect of detergents on extraction and activity of ox-kidney urate oxidase (1967), Enzymologia, 33, 19-32.
Organisms: Bos taurus
Natural substrates and products: urate + O2 + H2O -> 5-hydroxyisourate + H2O2
Source tissue: kidney

Truscoe, R. Effects of some nitrogenous bases on the activity of ox-kidney urate oxidase (1968), Enzymologia, 34, 337-343.
Organisms: Bos taurus
Natural substrates and products: urate + O2 + H2O -> 5-hydroxyisourate + H2O2
Inhibitors (-): ammelide; Cu2+; Cyanurate
Source tissue: kidney

Truscoe, R. Effect of borate on urate oxidase activity (1968), Enzymologia, 34, 325-336.
Organisms: Bos taurus, Sus scrofa
Natural substrates and products: urate + O2 + H2O -> 5-hydroxyisourate + H2O2 [Sus scrofa, Bos taurus]
Stability: borate stabilizes [Sus scrofa, Bos taurus]; dithiothreitol stabilization [Bos taurus]; EDTA stabilizes [Sus scrofa, Bos taurus]

Truscoe, R. Effect of phosphate on the activity of ox-kidney urate oxidase (1968), Enzymologia, 35, 19-30.
Organisms: Bos taurus
Natural substrates and products: urate + O2 + H2O -> 5-hydroxyisourate + H2O2
Inhibitors (-): phosphate (no inactivation by phosphate, in presence of borate or dithiothreitol)
Source tissue: kidney

James, K.A.C.; Tate, W.P.; Truscoe, R. Effects of treatment with dithiothreitol on the extraction, activity and purification of ox-kidney urate oxidase (1969), Enzymologia, 37, 131-152.
Organisms: Bos taurus
Natural substrates and products: urate + O2 + H2O -> 5-hydroxyisourate + H2O2
Localisation: mitochondrion
Source tissue: kidney
Molecular weight: 100000 Da (gel filtration)
Stability: dithiothreitol effect of treatment with dithiothreitol on extraction and purification

Bentley, K.W.; Truscoe, R. Effect of guanidine derivates on urate oxidase activity (1969), Enzymologia, 37, 285-313.
Organisms: Bos taurus
Natural substrates and products: urate + O2 + H2O -> 5-hydroxyisourate + H2O2
Inhibitors (-): arginine (weak); Biguanidine salts (inactivation is pH-dependent: slightly inhibitory below pH 10, rapid inactivation at high pH); Dicyandiamide (inactivation is pH-dependent: small below pH 10, rapid increase at high pH); Guanidinium salts (inactivation is pH-dependent: slightly inhibitory below pH 10, rapid inactivation at high pH); N-ethylmaleimide

Turner, J.C.; Truscoe, R. Effect of copper on urate oxidase (1972), Enzymologia, 43, 57-70.
Organisms: Bos taurus
Natural substrates and products: urate + O2 + H2O -> 5-hydroxyisourate + H2O2
Source tissue: kidney
Thermal stability: thermal inactivation rises steeply as CuSO4 concentration rises from 0.025 to 0.175 mM and as the pH of the medium exceedes 9.5; 40 °C (below pH 9.5, 2 h, very slow loss of activity in absence or presence of Cu2+)

Christen, P.; Peacock, W.C.; Christen, A.E.; Wacker, W.E.C. Urate oxidase in primate phylogenesis (1970), Eur. J. Biochem., 12, 3-5.
Organisms: Oryctolagus cuniculus, Platyrrhini, Tupaia glis
Natural substrates and products: urate + O2 + H2O -> 5-hydroxyisourate + H2O2 [Oryctolagus cuniculus, Platyrrhini, Tupaia glis]
Source tissue: liver [Oryctolagus cuniculus]; liver (no activity in liver of New World monkeys, low activity in liver of Old World monkeys) [Platyrrhini, Tupaia glis]

Parish, R.W. Urate oxidase in peroxisomes from maize root tips (1972), Planta, 104, 247-251.
Organisms: Zea mays
Protein: maize
Natural substrates and products: urate + O2 + H2O -> 5-hydroxyisourate + H2O2
Localisation: peroxisome
Source tissue: root tip

Itaya, K.; Fukumoto, J.; Yamamoto, T. Studies on urate oxidase of Candida utilis. Part II. Some physical and chemical properties of the purified enzyme (1971), Agric. Biol. Chem., 35, 813-821.
Organisms: Cyberlindnera jadinii
Natural substrates and products: urate + O2 + H2O -> 5-hydroxyisourate + H2O2
Metals and ions: copper (negligible amount of copper); Iron (contains nearly one mol per mol of enzyme)
Inhibitors (-): CN-; Cu2+; Hg2+; o-phenanthroline (not); p-chloromercuribenzoate; Urea
Molecular weight: 120000 Da (gel filtration, equilibrium sedimentation)

Townsend, D.; Lata, G.F. Purification of urate oxidase; a sex dependent enzyme from rat liver (1969), Arch. Biochem. Biophys., 135, 166-172.
Organisms: Rattus norvegicus
Natural substrates and products: urate + O2 + H2O -> 5-hydroxyisourate + H2O2
Inhibitors (-): CN-; Cu2+; glycerol; sucrose
Specific activity: 9.35 µmol/min/mg (male rats); 15.3 µmol/min/mg (female)
Source tissue: liver
pH optimum: 8.5-9.3
Stability: Repeated freezing and thawing has no effect; urate oxidase from female rat livers is more stable than enzyme from male rat livers; urea, 4 M, several h without loss of activity
Storage: 3°C, 0.15% sodium carbonate, several weeks, stable

Muller, M.; Moller, K.M. Urate oxidase and its association with peroxysomes in Acanthamoeba sp. (1969), Eur. J. Biochem., 9, 424-430.
Organisms: Acanthamoeba sp.
Natural substrates and products: urate + O2 + H2O -> 5-hydroxyisourate + H2O2
Inhibitors (-): 5-Azaorotate; CN-; Hydroxypurines; Oxopurines; Trichloropurine; Urate (above 0.125 mM)
Localisation: peroxisome
pH optimum: 9.4

Nose, K.; Arima, K. Studies on bacterial urate:oxygen oxidoreductase II. Observations concerning the properties and components of the active site (1968), Biochim. Biophys. Acta, 151, 63-69.
Organisms: Arthrobacter pascens
Natural substrates and products: urate + O2 + H2O -> 5-hydroxyisourate + H2O2
Metals and ions: copper (contains 0.2 mol copper per mol enzyme protein); Iron (Fe3+: stimulation); Iron (contains 0.1 mol iron per mol enzyme)
Inhibitors (-): CN-; Cu2+
Stability: ammonium sulfate protects from inactivation at low pH; Cu2+ inactivates at low temperature, uric acid prevents inactivation; Fe3+ partially protects against inactivation at low pH or at low ionic strength, stimulates reactivation

Arima, K.; Nose, K. Studies on bacterial urate:oxygen oxidoreductase I. Purification and properties of the enzyme (1968), Biochim. Biophys. Acta, 151, 54-62.
Organisms: Arthrobacter pascens
Natural substrates and products: urate + O2 + H2O -> 5-hydroxyisourate + H2O2
Metals and ions: Iron (slight stimulation)
Inhibitors (-): 2,2'-dipyridyl (weak); 2,9-Dimethyl-1,10-phenanthroline (neo-cuproin); Cu2+; o-phenanthroline (weak)
pH optimum: 9.2
Storage: -15°C, 100 mM borate buffer, pH 8.0, containing 100 mM or more ammonium sulfate

Parish, R.W. Mitochondria and peroxisomes from the cellular slime mould Dictyostelium discoideum. Isolation techniques and urate oxidase association with peroxisomes (1975), Eur. J. Biochem., 58, 523-531.
Organisms: Dictyostelium discoideum
Natural substrates and products: urate + O2 + H2O -> 5-hydroxyisourate + H2O2
Inhibitors (-): Trichloropurine
Localisation: peroxisome
pH optimum: 8.5

Fitzpatrick, D.A.; McGeeney, K.F. Resistance of urate oxidase to proteolytic digestion (1975), Biochem. Soc. Trans., 3, 1253-1255.
Organisms: Aspergillus flavus, Cyberlindnera jadinii, Metabacillus fastidiosus
Natural substrates and products: urate + O2 + H2O -> 5-hydroxyisourate + H2O2 [Cyberlindnera jadinii, Metabacillus fastidiosus, Aspergillus flavus]
Stability: proteolytic digestion by endopeptidases cause rapid loss of activity, exopeptidases have slight effect [Cyberlindnera jadinii, Metabacillus fastidiosus, Aspergillus flavus]

Theimer, R.R.; Heidinger, P. Control of particulate urate oxidase activity in bean roots by external nitrogen supply (1974), Z. Pflanzenphysiol., 73, 360-370.
Organisms: Phaseolus coccineus
Natural substrates and products: urate + O2 + H2O -> 5-hydroxyisourate + H2O2
Localisation: peroxisome
Source tissue: leaf

Itaya, K.; Yamamoto, T.; Fukumoto, J. Studies on yeast uricase. Part I. Purification and some enzymatic properties of yeast uricase (1967), Agric. Biol. Chem., 31, 1256-1264.
Organisms: Cyberlindnera jadinii
Natural substrates and products: urate + O2 + H2O -> 5-hydroxyisourate + H2O2
Inhibitors (-): Hg2+
KM: 0.00588 mM for uric acid
Specific activity: 10.48 µmol/min/mg
pH optimum: 8.5
Temperature optimum: 35 °C (5 min incubation test)
Temperature range: 20-50 °C (20°C: about 70% of activity maximum); 20-50 °C (50°C: about 60% of activity maximum)
pH stability: 7-11 (10 min, stable)
Thermal stability: 40 °C (10 min, stable below)
Stability: little loss of activity by freeze-drying; lower stability in solutions of phosphate buffer than in borate buffer

Hongoh, Y.; Sasaki, T.; Ishikawa, H. Cloning, sequence analysis and expression in Escherichia coli of the gene encoding a uricase from the yeast-like symbiont of the brown planthopper, Nilaparvata lugens (2000), Insect Biochem. Mol. Biol., 30, 173-182.
Organisms: yeast-like fungi
Protein: endosymbiont of Nilaparvata lugens
Natural substrates and products: urate + O2 + H2O -> 5-hydroxyisourate + H2O2
Molecular weight: 32880 Da (deduced from nucleotide sequence of cDNA)
Storage: 4°C, 100 mM Tris-HCl buffer, pH 9.5, 90% of activity after 5 days
Cloning: expression in Escherichia coli DH5alpha

Kahn, K.; Tipton, P.A. Kinetic mechanism and cofactor content of soybean root nodule urate oxidase (1997), Biochemistry, 36, 4731-4738.
Organisms: Glycine max
Natural substrates and products: urate + O2 + H2O -> 5-hydroxyisourate + H2O2
Cofactors: no cofactors
Inhibitors (-): 9-methyluric acid (competitive versus urate); xanthine (competitive versus urate, noncompetitive versus O2)
Ki: 1-methylurate, 3-methylurate, 7-methylurate do not inhibit significantly; 4.5 mM for xanthine (competitive with urate)
KM: 0.0098 mM for uric acid; 0.061 mM for O2
Specific activity: 3.6 µmol/min/mg
Source tissue: root nodule
Molecular weight: 35050 Da (deduced from nucleotide sequence of cDNA); 35060 Da (MALDI-TOF mass spectrometry)
Storage: 4°C, several weeks
Cloning: expression in Escherichia coli

Nishiya, Y.; Hibi, T.; Oda, J. A purification method of the diagnostic enzyme Bacillus uricase using magnetic beads and non-specific protease (2002), Protein Expr. Purif., 25, 426.
Organisms: Bacillus sp. (in: Bacteria), Bacillus sp. (in: Bacteria) TB-90
Protein: TB-90 [Bacillus sp. (in: Bacteria), Bacillus sp. (in: Bacteria) TB-90]
Natural substrates and products: urate + O2 + H2O -> 5-hydroxyisourate + H2O2 [Bacillus sp. (in: Bacteria), Bacillus sp. (in: Bacteria) TB-90]
KM: 0.014 mM for uric acid (enzyme without histidine tag) [Bacillus sp. (in: Bacteria)]; 0.015 mM for uric acid (enzyme with histidine tag) [Bacillus sp. (in: Bacteria)]
Specific activity: 5.29 µmol/min/mg [Bacillus sp. (in: Bacteria)]
Cloning: overexpression in Escherichia coli JM109 [Bacillus sp. (in: Bacteria)]
Purification: enzyme synthesized with C-terminal 6-histidine tag [Bacillus sp. (in: Bacteria)]
Application: medicine (determining the urate concentration in blood and urine) [Bacillus sp. (in: Bacteria)]

Jianguo, L.; Gaoxiang, L.; Hong, L.; Xiukai, Z. Purification and properties of uricase from Candida sp. and its application in uric acid analysis in serum (1994), Appl. Biochem. Biotechnol., 47, 57-63.
Organisms: Candida sp. (in: Saccharomycetales)
Natural substrates and products: urate + O2 + H2O -> 5-hydroxyisourate + H2O2
Inhibitors (-): Ba2+; Cu2+; Fe3+; Hg2+
Specific activity: 12.2 µmol/min/mg
Subunits: monomer (1 * 70000-76000, SDS-PAGE)
Molecular weight: 70000-76000 Da (gel filtration)
pH optimum: 8.5
pH range: 8.5-9.5
Temperature optimum: 30 °C
Thermal stability: 45 °C (after 5 min 50% of initial activity)
Application: medicine (determining the urate concentration in blood and urine)

Aguilar, M.; Montalbini, P.; Pineda, M. Urate oxidase from the rust Puccinia recondita is a heterotetramer with two different-sized monomers (2002), Curr. Microbiol., 44, 257-261.
Organisms: Puccinia recondita
Natural substrates and products: urate + O2 + H2O -> 5-hydroxyisourate + H2O2
Inhibitors (-): oxonate; xanthine
KM: 0.035 mM for uric acid
Specific activity: 8.4 µmol/min/mg
Subunits: heterotetramer (alpha2beta2, 2 * 35000 + 2 * 37000, SDS-PAGE)
Molecular weight: 35000 Da (alpha2beta2, 2 * 35000 + 2 * 37000, SDS-PAGE); 37000 Da (alpha2beta2, 2 * 35000 + 2 * 37000, SDS-PAGE); 125000 Da (PAGE)
pH optimum: 9

Kahn, K.; Tipton, P.A. Spectroscopic Characterization of Intermediates in the Urate Oxidase Reaction (1998), Biochemistry, 37, 11651-11659.
Organisms: Glycine max
Protein: thioredoxin fusion protein
Natural substrates and products: urate + O2 + H2O -> 5-hydroxyisourate + H2O2
kcat: 31.3 s-1 for uric acid
Variants: thioredoxin urate oxidase fusion protein
Subunits: tetramer (alpha4, 4 * 35052, calculated from deduced amino acid sequence)
Molecular weight: 35052 Da (alpha4, 4 * 35052, calculated from deduced amino acid sequence); 136300-141600 Da (ultracentrifugation)
Cloning: expression in Escherichia coli

Schiavon, O.; Caliceti, P.; Ferruti, P.; Veronese, F.M. Therapeutic proteins: a comparison of chemical and biological properties of uricase conjugated to linear or branched poly(ethylene glycol) and poly(N-acryloylmorpholine) (2000), Farmaco, 55, 264-269.
Organisms: Metabacillus fastidiosus
Natural substrates and products: urate + O2 + H2O -> 5-hydroxyisourate + H2O2
KM: 0.042 mM for uric acid (poly(N-acryloylmorpholine)-OSu-uricase); 0.05 mM for uric acid (native uricase, monomethoxypoly(ethylene glycol) N-leucine-OSu-uricase and branched monomethoxypoly(ethylene glycol) N-leucine-OSu-uricase)
Variants: uricase covalently linked to monomethoxypoly(ethylene glycol) N-leucine-OSu, branched monomethoxypoly(ethylene glycol) N-leucine-OSu or poly(N-acryloylmorpholine)-OSu last longer in blood
Thermal stability: 52 °C (uricase covalently linked to monomethoxypoly(ethylene glycol) N-leucine-OSu-uricase and branched monomethoxypoly(ethylene glycol) N-leucine-OSu-uricase 50% loss of activity); 60-61 °C (native uricase and poly(N-acryloylmorpholine)-OSu-uricase 50% loss of activity)
Stability: conjugated uricases are more stable to trypsin digestion

Leal-Pinto, E.; London, R.D.; Knorr, B.A.; Abramson, R.G. Reconstitution of hepatic uricase in planar lipid bilayer reveals a functional organic anion channel (1995), J. Membr. Biol., 146, 123-132.
Organisms: Rattus norvegicus, Sus scrofa
Natural substrates and products: urate + O2 + H2O -> 5-hydroxyisourate + H2O2 [Rattus norvegicus, Sus scrofa]
Substrates and products: uricase can function as a voltage-sensitive channel that is highly selective to urate, relative to K+ and Cl- [Rattus norvegicus, Sus scrofa]
Inhibitors (-): pyrazinoate (channel activity completely disappears) [Rattus norvegicus, Sus scrofa]
Localisation: cell membrane [Rattus norvegicus]
Source tissue: kidney [Rattus norvegicus]; liver [Rattus norvegicus, Sus scrofa]; proximal tubule [Rattus norvegicus]

Kahn, K.; Serfozo, P.; Tipton, P.A. Identification of the true product of the urate oxidase reaction (1997), J. Am. Chem. Soc., 119, 5435-5442.
Organisms: Glycine max
Protein: thioredoxin fusion protein
Natural substrates and products: urate + O2 + H2O -> 5-hydroxyisourate + H2O2
Source tissue: root nodule
Cloning: expression in Escherichia coli